Drug: Sevirumab (USAN/INN)
KEGG drug D05831

## Properties
  Type: Monoclonal antibody

## Efficacy
  Antiviral

## Targets
  HCMV glycoprotein H

## Pathways of the targets
  Human cytomegalovirus infection (ko05163)

## Classification
  Antimicrobials > Antivirals > Entry, fusion or uncoating inhibitor > Herpesvirus glycoprotein

## Cross-references
  CAS: 138660-96-5
  PubChem: 47207492
